hsa-miR-146b-3p
Organism: Homo sapiens
Identifier: MIMAT0004766

Regulation collected from pathway and interaction resources:
- STAT3 (Signal transducer and activator of transcription 3) induces transcription of hsa-miR-146b-3p [TransmiR; PMID 24473196, 24667374, 24762632, 26451077]
- BRCA1 (Breast cancer type 1 susceptibility protein) induces transcription of hsa-miR-146b-3p [TransmiR; PMID 19190326]
- CDK4 (Cyclin-dependent kinase 4) induces transcription of hsa-miR-146b-3p [TransmiR; PMID 24163379]
- CDKN2A (Tumor suppressor ARF) induces transcription of hsa-miR-146b-3p [TransmiR; PMID 24163379]
- CDKN2A (Cyclin-dependent kinase inhibitor 2A) induces transcription of hsa-miR-146b-3p [TransmiR; PMID 24163379]
- CEBPB (CCAAT/enhancer-binding protein beta) induces transcription of hsa-miR-146b-3p [TransmiR; PMID 24589738]
- EGR1 (Early growth response protein 1) regulates transcription of hsa-miR-146b-3p [TransmiR; PMID 20811575]
- EGR3 (Early growth response protein 3) induces transcription of hsa-miR-146b-3p [TransmiR; PMID 23733368]
- FOXP3 (Forkhead box protein P3) induces transcription of hsa-miR-146b-3p [TransmiR; PMID 25712342]
- GATA1 (Erythroid transcription factor) induces transcription of hsa-miR-146b-3p [TransmiR; PMID 24982425]
- IL6 (Interleukin-6) induces transcription of hsa-miR-146b-3p [TransmiR; PMID 24428800]
- NFKB1 (Nuclear factor NF-kappa-B p105 subunit) induces transcription of hsa-miR-146b-3p [TransmiR; PMID 24985472]
- PAX8 (Paired box protein Pax-8) induces transcription of hsa-miR-146b-3p [TransmiR; PMID 26282166]
- RELA (Transcription factor p65) induces transcription of hsa-miR-146b-3p [TransmiR; PMID 25712342]
- RUNX3 (Runt-related transcription factor 3) induces transcription of hsa-miR-146b-3p [TransmiR; PMID 26451077]
- SP1 (Transcription factor Sp1) induces transcription of hsa-miR-146b-3p [TransmiR; PMID 24163379]
- STAT1 (Signal transducer and activator of transcription 1-alpha/beta) induces transcription of hsa-miR-146b-3p [TransmiR; PMID 24762632]
- STAT5A (Signal transducer and activator of transcription 5A) induces transcription of hsa-miR-146b-3p [TransmiR; PMID 24762632]
- TAL1 (T-cell acute lymphocytic leukemia protein 1) represses transcription of hsa-miR-146b-3p [TransmiR; PMID 23448994]
- TNF (Tumor necrosis factor) induces transcription of hsa-miR-146b-3p [TransmiR; PMID 24428800]